1-((1-O-octadecyl-2-O-methylglycero)phospho)-3-deoxy-myo-inositol
organism not stated, Comparative Toxicogenomics Database, MeSH C435044

1-((1-O-octadecyl-2-O-methylglycero)phospho)-3-deoxy-myo-inositol results in decreased activity of protein:
- AKT1 (PMID 15691865)

1-((1-O-octadecyl-2-O-methylglycero)phospho)-3-deoxy-myo-inositol results in decreased susceptibility to protein:
- IL1B (PMID 22936809)

Interactions in context:
- 1-((1-O-octadecyl-2-O-methylglycero)phospho)-3-deoxy-myo-inositol inhibits the reaction [IL1B protein results in increased cleavage of CASP3 protein] (PMID 22936809)
- 1-((1-O-octadecyl-2-O-methylglycero)phospho)-3-deoxy-myo-inositol inhibits the reaction [IL1B protein results in decreased expression of SIRT1 protein] (PMID 22936809)
- 1-((1-O-octadecyl-2-O-methylglycero)phospho)-3-deoxy-myo-inositol inhibits the reaction [IL1B protein results in increased expression of MMP13 protein] (PMID 22936809)
- 1-((1-O-octadecyl-2-O-methylglycero)phospho)-3-deoxy-myo-inositol inhibits the reaction [IL1B protein results in increased expression of MMP1 protein] (PMID 22936809)
- 1-((1-O-octadecyl-2-O-methylglycero)phospho)-3-deoxy-myo-inositol inhibits the reaction [IL1B protein results in increased expression of MMP9 protein] (PMID 22936809)
- 1-((1-O-octadecyl-2-O-methylglycero)phospho)-3-deoxy-myo-inositol inhibits the reaction [IL1B protein results in increased expression of PTGS2 protein] (PMID 22936809)
- 1-((1-O-octadecyl-2-O-methylglycero)phospho)-3-deoxy-myo-inositol inhibits the reaction [IL1B protein results in increased phosphorylation of and results in increased activity of RELA protein] (PMID 22936809)
- 1-((1-O-octadecyl-2-O-methylglycero)phospho)-3-deoxy-myo-inositol inhibits the reaction [IL1B protein results in increased phosphorylation of SRC protein] (PMID 22936809)

Effects on cell and tissue processes:
- 1-((1-O-octadecyl-2-O-methylglycero)phospho)-3-deoxy-myo-inositol inhibits the reaction [IL1B protein affects positive regulation of phosphatidylinositol 3-kinase activity], in Tendons, Cells, Cultured (PMID 22936809)
